Pathway figure: Angiogenesis in tumor progression
Paper: Gene variants in the angiogenesis pathway and prostate cancer. Ernest K. Amankwah, et al. Carcinogenesis. 2012 Jul;33(7):1259-1269. PMC3405650, F1
Automatic matches of the figure's words to Homo sapiens gene names (unchecked): FGF22, FGF16, FGF6, FGF23, FGF7, FGF18, FGF17, FGF3, FGF20, FGF21, ARNT2, FGF1, NOS2, FGF4, FGF8, FGF9, VEGFC, NOS1, EGF, FGF5, TGFB1, FGF2, FGF11, FGF14, FGF13, FGF19, HIF3A, NOS3, VEGFB, TGFB2, EPAS1, FGF12, ARNT, TNF, VEGFA, PGF, HIF1A, TGFB3, VEGFD, FGF10

Caption: The role of angiogenesis in tumor progression. Post-natal angiogenesis is regulated by a balanced and continuous interplay of factors that act as pro-angiogenic (VEGFs, FGF, EGF, HIF, TGF-β and TNF-α), anti-angiogenic (endostatin and IFN) or both pro-/anti-angiogenic (MMPs and ILs). However, a growing tumor can tilt the balance toward pro-angiogenic factors to promote vascular growth and facilitate tumor invasion, regional lymph node and distant metastasis.
